Regulated entity: CSNK2B
Type: protein
Organism: Homo sapiens
Identifier: P67870
Protein name: Casein kinase II subunit beta

Curated causal relations that act on it:
CDK1 (Cyclin-dependent kinase 1) up-regulates CSNK2B by phosphorylation at Ser209 (QAASNFKsPVKTIR).
  Evidence (PMID 7578274; Homo sapiens, lymphoma cell): In cells, the casein kinase ii beta-subunit is phosphorylated at an autophosphorylation site and at a site (ser-209) that is maximally phosphorylated in mitotic cells. These studies provide strong biochemical evidence that p34cdc2 is the enzyme that phosphorylates ser-209 on the beta-subunit of ckii in mitotic cells.

CSNK2B (Casein kinase II subunit beta) acts, with unknown effect, on CSNK2B by phosphorylation at Ser2 (sSSEEVSW).
  Evidence (PMID 1939094; Homo sapiens): Phosphorylation of the beta subunit of casein kinase II in human A431 cells. Identification of the autophosphorylation site   Cleavage of the beta subunit, that had been autophosphorylated in vitro, at tryptophan 9 and tryptophan 12 using N-chlorosuccinimide demonstrated that the autophosphorylation site is located near the amino terminus of the protein, most likely at serine 2 and serine 3.